PTP
Organism: Homo sapiens
Source: Phosphatome, family

Members (37):
1. PTPN1, PTPN11, PTPN12, PTPN13, PTPN14, PTPN18, PTPN2, PTPN20, PTPN21, PTPN22, PTPN23, PTPN3, PTPN4, PTPN5, PTPN6, PTPN7, PTPN9, PTPRA, PTPRB, PTPRC, PTPRD, PTPRE, PTPRF, PTPRG, PTPRH, PTPRJ, PTPRK, PTPRM, PTPRN, PTPRN2, PTPRO, PTPRQ, PTPRR, PTPRS, PTPRT, PTPRU, PTPRZ1